Target: phosphodiesterase 6A
Class: enzyme
Family: Phosphodiesterases, 3',5'-cyclic nucleotide (PDEs)
Genes: human PDE6A; mouse Pde6a; rat Pde6a

Ligands:
- compound 53 [PMID: 19631533] (inhibitor, inhibition; pIC50 8.0; human; PMID 19631533)